Automatic matches of the figure's words to Homo sapiens gene names (unchecked): UCP2, MCU, LIPT2, LSR, IST1, SPG7, AFG3L2, OGDH, WDR93

Caption: The differentially expressed genes implicated as top candidates for mediating the effect of selective breeding on behavior are often regulators of bioenergetic function. Red/pink indicates that a function is likely to be increased in bLR-like animals, green indicates increased function in bHR-like animals. 1. In the brain, energy is primarily released from glucose within a series of biochemical reactions starting with glycolysis (Sobieski et al., 2017), but it can also be released from other energy sources, such as fatty acid oxidation (Nsiah-Sefaa and McKenzie, 2016). 2. Metabolites from these processes are fed into the tricarboxylic acid (TCA) cycle within the mitochondrial matrix, which generates electron donors (NADH, FADH2). 3. Electron donors feed into the electron transport chain, which moves protons across the inner mitochondrial membrane to produce a gradient capable of driving energy output (adenosine triphosphate: ATP). This process produces reactive oxygen species (ROS) as a byproduct (Zeng et al., 2020). (A) bLR-like animals have a pattern of upregulated expression suggesting elevated oxidative phosphorylation, but potentially also reduced sensitivity to cellular need in a manner leading to excessive ROS production and neuroimmune activation under conditions of elevated activity such as stress. This conclusion is supported by: (I) previous evidence of elevated oxidative phosphorylation, including elevated activity within the electron transport chain (McCoy et al., 2019), (II) Upregulation of multiple gatekeepers of fatty acid oxidation, which is a form of energy production that can release twice as much energy as glucose metabolism (Schönfeld and Reiser, 2013). These gatekeepers include lipolysis stimulated lipoprotein receptor (Lsr), which uptakes lipoproteins into the cell, IST1 factor associated with ESCRT-III (Ist1), which facilitates fatty acid trafficking into peroxisomes to begin fatty acid oxidation (Chang et al., 2019), and peroxisomal biogenesis factor 11 alpha (Pex11a), which encodes a fatty acid oxidation rate-limiting channel that allows lipids and fatty acid metabolites to pass from peroxisomes into mitochondria (Mattiazzi Ušaj et al., 2015; Mindthoff et al., 2016; Renne and Ernst, 2023). (III) Upregulation of Idh1, encoding the isocitrate dehydrogenase 1 enzyme in the TCA cycle, which is the most important producer of the electron donor NADH in the brain (Gherardi et al., 2020; Molenaar et al., 2014), (IV) Upregulation of WD repeat domain 93 (Wdr93), which is theorized to be an accessory subunit to Complex 1 in the mitochondrial electron transport chain, increasing ATP production (GeneCards, n.d.; InterPro, n.d.; Meyer et al., 2009). (V) Down-regulated expression of subunits of the m-AAA (ATPases Associated with a variety of cellular Activities) complex [Spastic paraplegia type 7 (Spg7), AFG3-like protein 1 (Afg3l1)]. Decreased m-AAA complex function causes constitutive activity of the mitochondrial calcium uniporter (MCU) (König et al., 2016; Patron et al., 2018). Elevated mitochondrial calcium influx activates enzymes within the TCA cycle (PDH, IDH, and OGDH) (Gherardi et al., 2020), and, if it becomes excessive, triggers ROS production and apoptosis (Patron et al., 2018). (B) bHR-like animals have a pattern of upregulated expression suggesting that energy production is kept under tight regulation, potentially limiting oxidative phosphorylation but allowing for greater biosynthesis. These findings include (I) Upregulated Uncoupling Protein 2 (Ucp2), encoding a mitochondrial transporter which promotes homeostasis and decreased ROS production by decreasing the mitochondrial proton gradient, exporting the rate-limiting substrate for the TCA cycle (oxaloacetate), and regulating calcium influx (Ardalan et al., 2022; Berardi and Chou, 2014; Hass and Barnstable, 2021; Keita et al., 2007; Koshenov et al., 2020; Vozza et al., 2014); (II) Upregulated expression related to m-AAA complex function (Spg7, Afg3l1), which ensures that mitochondrial protein availability, including an essential regulator (EMRE) of the MCU, does not exceed cellular need. (III) Upregulated lipoyl(octanoyl) transferase 2 (Lipt2), which senses the input to the TCA cycle (Acetyl-CoA) and stimulates TCA cycle enzyme activity accordingly via the mitochondrial fatty acid synthesis pathway (Habarou et al., 2017; Nowinski et al., 2020; Solmonson and DeBerardinis, 2018)
Paper: Bioenergetic-related gene expression in the hippocampus predicts internalizing vs. externalizing behavior in an animal model of temperament. Elaine K. Hebda-Bauer, et al. Front Mol Neurosci. 2025;18(NA). PMC11913853, F12
Pathway figure: Differentially expressed genes implicated as top candidates for mediating the effect of selective breeding on behavior are often regulators of bioenergetic function
